Methylglyoxal Metabolism in Streptomyces coelicolor A3(2)
Subsystem of Sco-GEM, a genome-scale metabolic model of Streptomyces coelicolor A3(2). It holds 1 reaction and 1 gene.
The model file names no subsystems; reactions are grouped by the subsystem or pathway that their identifiers have in BiGG, VMH, KEGG or MetaCyc, so a group may be only a fragment of its pathway.

1. S-lactoylglutathione hydrolase;hydroxyacylglutathione hydrolase;glyoxalase II (cytoplasmic) (GLYOX), EC 3.1.2.6
   H2O + (R)-S-lactoylglutathione -> Reduced glutathione + H+ + D-Lactate  (cytoplasm)
   Genes: G_SCO1509
   Rhea 25245; KEGG R01736; MetaNetX MNXR100353